Enzyme class EC 1.16.9.-: Oxidoreductases > Oxidizing metal ions > With a copper protein as acceptor

Members:

- EC 1.16.9.1: iron:rusticyanin reductase. Fe(II) + rusticyanin = Fe(III) + reduced rusticyanin
